Sodium Chloride (part 11 of 12)
Homo sapiens, Comparative Toxicogenomics Database, MeSH D012965

- [Sodium Chloride co-treated with Furaldehyde] results in increased expression of and affects the localization of SPTBN2 protein (PMID 38598786)
- [Sodium Chloride co-treated with pyrogallol 1,3-dimethyl ether] results in decreased expression of and affects the localization of SPTBN2 protein (PMID 38598786)
- [Sodium Chloride co-treated with Furaldehyde] results in increased expression of and affects the localization of SQOR protein (PMID 38598786)
- [Sodium Chloride co-treated with Furaldehyde] results in decreased expression of and affects the localization of SRC protein (PMID 38598786)
- [Sodium Chloride co-treated with pyrogallol 1,3-dimethyl ether] results in increased expression of and affects the localization of SRC protein (PMID 38598786)
- [Sodium Chloride co-treated with pyrogallol 1,3-dimethyl ether] results in decreased expression of SRI protein (PMID 38598786)
- [Sodium Chloride co-treated with Furaldehyde] results in decreased expression of SRP68 protein (PMID 38598786)
- [Sodium Chloride co-treated with pyrogallol 1,3-dimethyl ether] results in increased expression of and affects the localization of SRP68 protein (PMID 38598786)
- [Sodium Chloride co-treated with Furaldehyde] results in decreased expression of and affects the localization of SRP72 protein (PMID 38598786)
- [Sodium Chloride co-treated with pyrogallol 1,3-dimethyl ether] results in increased expression of and affects the localization of SRP72 protein (PMID 38598786)
- [Sodium Chloride co-treated with Furaldehyde] results in decreased expression of and affects the localization of SRRM1 protein (PMID 38598786)
- [Sodium Chloride co-treated with pyrogallol 1,3-dimethyl ether] results in increased expression of and affects the localization of SRRM1 protein (PMID 38598786)
- [Sodium Chloride co-treated with pyrogallol 1,3-dimethyl ether] results in increased expression of and affects the localization of SRRT protein (PMID 38598786)
- [Sodium Chloride co-treated with Furaldehyde] results in increased expression of SRSF1 protein (PMID 38598786)
- [Sodium Chloride co-treated with pyrogallol 1,3-dimethyl ether] results in decreased expression of SRSF1 protein (PMID 38598786)
- [Sodium Chloride co-treated with Furaldehyde] results in decreased expression of and affects the localization of SRSF10 protein (PMID 38598786)
- [Sodium Chloride co-treated with pyrogallol 1,3-dimethyl ether] results in increased expression of and affects the localization of SRSF10 protein (PMID 38598786)
- [Sodium Chloride co-treated with Furaldehyde] results in decreased expression of and affects the localization of SRSF2 protein (PMID 38598786)
- [Sodium Chloride co-treated with Furaldehyde] results in increased expression of SRSF2 protein (PMID 38598786)
- [Sodium Chloride co-treated with pyrogallol 1,3-dimethyl ether] results in decreased expression of SRSF2 protein (PMID 38598786)
- [Sodium Chloride co-treated with pyrogallol 1,3-dimethyl ether] results in increased expression of and affects the localization of SRSF2 protein (PMID 38598786)
- [Sodium Chloride co-treated with Furaldehyde] results in decreased expression of and affects the localization of SRSF3 protein (PMID 38598786)
- [Sodium Chloride co-treated with pyrogallol 1,3-dimethyl ether] results in increased expression of and affects the localization of SRSF3 protein (PMID 38598786)
- [Sodium Chloride co-treated with Furaldehyde] results in decreased expression of and affects the localization of SRSF7 protein (PMID 38598786)
- [Sodium Chloride co-treated with Furaldehyde] results in increased expression of SRSF7 protein (PMID 38598786)
- [Sodium Chloride co-treated with pyrogallol 1,3-dimethyl ether] results in decreased expression of SRSF7 protein (PMID 38598786)
- [Sodium Chloride co-treated with pyrogallol 1,3-dimethyl ether] results in increased expression of and affects the localization of SRSF7 protein (PMID 38598786)
- [Sodium Chloride co-treated with Furaldehyde] results in increased expression of and affects the localization of SSBP1 protein (PMID 38598786)
- [Sodium Chloride co-treated with pyrogallol 1,3-dimethyl ether] results in increased expression of SSBP1 protein (PMID 38598786)
- [Sodium Chloride co-treated with Furaldehyde] results in decreased expression of and affects the localization of STAM protein (PMID 38598786)
- [Sodium Chloride co-treated with pyrogallol 1,3-dimethyl ether] results in increased expression of and affects the localization of STAM protein (PMID 38598786)
- [Sodium Chloride co-treated with Furaldehyde] results in decreased expression of STAT1 protein (PMID 38598786)
- [Sodium Chloride co-treated with Furaldehyde] results in increased expression of and affects the localization of STAT1 protein (PMID 38598786)
- [Sodium Chloride co-treated with pyrogallol 1,3-dimethyl ether] results in decreased expression of and affects the localization of STAT1 protein (PMID 38598786)
- [Sodium Chloride co-treated with Furaldehyde] results in decreased expression of STAT3 protein (PMID 38598786)
- [Sodium Chloride co-treated with Furaldehyde] results in increased expression of and affects the localization of STAT3 protein (PMID 38598786)
- [Sodium Chloride co-treated with pyrogallol 1,3-dimethyl ether] results in decreased expression of and affects the localization of STAT3 protein (PMID 38598786)
- [Sodium Chloride co-treated with pyrogallol 1,3-dimethyl ether] results in increased expression of STAT3 protein (PMID 38598786)
- [Sodium Chloride co-treated with Furaldehyde] results in decreased expression of and affects the localization of STAU1 protein (PMID 38598786)
- [Sodium Chloride co-treated with pyrogallol 1,3-dimethyl ether] results in increased expression of and affects the localization of STAU1 protein (PMID 38598786)
- [Sodium Chloride co-treated with Furaldehyde] results in increased expression of and affects the localization of STIM1 protein (PMID 38598786)
- [Sodium Chloride co-treated with Furaldehyde] results in increased expression of STIM1 protein (PMID 38598786)
- [Sodium Chloride co-treated with pyrogallol 1,3-dimethyl ether] results in decreased expression of STIM1 protein (PMID 38598786)
- [Sodium Chloride co-treated with pyrogallol 1,3-dimethyl ether] results in decreased expression of and affects the localization of STIP1 protein (PMID 38598786)
- [Sodium Chloride co-treated with pyrogallol 1,3-dimethyl ether] results in decreased expression of STIP1 protein (PMID 38598786)
- [Sodium Chloride co-treated with Furaldehyde] results in decreased expression of and affects the localization of STMN1 protein (PMID 38598786)
- [Sodium Chloride co-treated with Furaldehyde] results in increased expression of STMN1 protein (PMID 38598786)
- [Sodium Chloride co-treated with pyrogallol 1,3-dimethyl ether] results in decreased expression of STMN1 protein (PMID 38598786)
- [Sodium Chloride co-treated with pyrogallol 1,3-dimethyl ether] results in increased expression of and affects the localization of STMN1 protein (PMID 38598786)
- [Sodium Chloride co-treated with Furaldehyde] results in increased expression of and affects the localization of STOML2 protein (PMID 38598786)
- [Sodium Chloride co-treated with Furaldehyde] results in decreased expression of and affects the localization of STX12 protein (PMID 38598786)
- [Sodium Chloride co-treated with Furaldehyde] results in increased expression of STX12 protein (PMID 38598786)
- [Sodium Chloride co-treated with pyrogallol 1,3-dimethyl ether] results in increased expression of and affects the localization of STX12 protein (PMID 38598786)
- [Sodium Chloride co-treated with Furaldehyde] results in decreased expression of and affects the localization of STX4 protein (PMID 38598786)
- [Sodium Chloride co-treated with pyrogallol 1,3-dimethyl ether] results in increased expression of and affects the localization of STX4 protein (PMID 38598786)
- [Sodium Chloride co-treated with Furaldehyde] results in decreased expression of and affects the localization of STXBP2 protein (PMID 38598786)
- [Sodium Chloride co-treated with pyrogallol 1,3-dimethyl ether] results in increased expression of and affects the localization of STXBP2 protein (PMID 38598786)
- [Sodium Chloride co-treated with Furaldehyde] results in decreased expression of and affects the localization of STXBP5 protein (PMID 38598786)
- [Sodium Chloride co-treated with pyrogallol 1,3-dimethyl ether] results in increased expression of and affects the localization of STXBP5 protein (PMID 38598786)
- [Sodium Chloride co-treated with Furaldehyde] results in increased expression of SUB1 protein (PMID 38598786)
- [Sodium Chloride co-treated with pyrogallol 1,3-dimethyl ether] results in decreased expression of SUB1 protein (PMID 38598786)
- [Sodium Chloride co-treated with Furaldehyde] results in decreased expression of SUCLG1 protein (PMID 38598786)
- [Sodium Chloride co-treated with Furaldehyde] results in increased expression of and affects the localization of SUCLG1 protein (PMID 38598786)
- [Sodium Chloride co-treated with pyrogallol 1,3-dimethyl ether] results in increased expression of SUCLG1 protein (PMID 38598786)
- [Sodium Chloride co-treated with Furaldehyde] results in increased expression of and affects the localization of SUCLG2 protein (PMID 38598786)
- [Sodium Chloride co-treated with pyrogallol 1,3-dimethyl ether] results in increased expression of SUCLG2 protein (PMID 38598786)
- Sodium Chloride inhibits the reaction [SULT1A1 protein results in increased sulfation of 4-nitrophenol] (PMID 11425650, 15531517)
- Sodium Chloride inhibits the reaction [SULT1A3 protein results in increased sulfation of Dopamine] (PMID 11425650, 15531517)
- [Sodium Chloride co-treated with Furaldehyde] results in increased expression of and affects the localization of SULT2B1 protein (PMID 38598786)
- [Sodium Chloride co-treated with pyrogallol 1,3-dimethyl ether] results in decreased expression of and affects the localization of SULT2B1 protein (PMID 38598786)
- [Sodium Chloride co-treated with pyrogallol 1,3-dimethyl ether] results in decreased expression of and affects the localization of SUMO2 protein (PMID 38598786)
- [Sodium Chloride co-treated with pyrogallol 1,3-dimethyl ether] results in decreased expression of SUMO2 protein (PMID 38598786)
- Sodium Chloride inhibits the reaction [Botulinum Toxins, Type A binds to [SV2C protein co-treated with trisialoganglioside GT1]] (PMID 30016653)
- [Sodium Chloride co-treated with Furaldehyde] results in decreased expression of SVIL protein (PMID 38598786)
- [Sodium Chloride co-treated with Furaldehyde] results in increased expression of and affects the localization of SVIL protein (PMID 38598786)
- [Sodium Chloride co-treated with pyrogallol 1,3-dimethyl ether] results in decreased expression of and affects the localization of SVIL protein (PMID 38598786)
- [Sodium Chloride co-treated with pyrogallol 1,3-dimethyl ether] results in increased expression of SVIL protein (PMID 38598786)
- [Sodium Chloride co-treated with pyrogallol 1,3-dimethyl ether] results in increased expression of and affects the localization of SYNCRIP protein (PMID 38598786)
- [Sodium Chloride co-treated with Furaldehyde] results in decreased expression of and affects the localization of SYPL1 protein (PMID 38598786)
- [Sodium Chloride co-treated with Furaldehyde] results in increased expression of SYPL1 protein (PMID 38598786)
- [Sodium Chloride co-treated with pyrogallol 1,3-dimethyl ether] results in increased expression of and affects the localization of SYPL1 protein (PMID 38598786)
- [Sodium Chloride co-treated with Furaldehyde] results in decreased expression of and affects the localization of TACSTD2 protein (PMID 38598786)
- [Sodium Chloride co-treated with pyrogallol 1,3-dimethyl ether] results in increased expression of and affects the localization of TACSTD2 protein (PMID 38598786)
- [Sodium Chloride co-treated with Furaldehyde] results in decreased expression of and affects the localization of TAF15 protein (PMID 38598786)
- [Sodium Chloride co-treated with Furaldehyde] results in increased expression of TAF15 protein (PMID 38598786)
- [Sodium Chloride co-treated with pyrogallol 1,3-dimethyl ether] results in decreased expression of TAF15 protein (PMID 38598786)
- [Sodium Chloride co-treated with pyrogallol 1,3-dimethyl ether] results in increased expression of and affects the localization of TAF15 protein (PMID 38598786)
- [Sodium Chloride co-treated with Furaldehyde] results in decreased expression of and affects the localization of TAGLN protein (PMID 38598786)
- [Sodium Chloride co-treated with Furaldehyde] results in increased expression of TAGLN protein (PMID 38598786)
- [Sodium Chloride co-treated with pyrogallol 1,3-dimethyl ether] results in decreased expression of TAGLN protein (PMID 38598786)
- [Sodium Chloride co-treated with pyrogallol 1,3-dimethyl ether] results in increased expression of and affects the localization of TAGLN protein (PMID 38598786)
- [Sodium Chloride co-treated with Furaldehyde] results in increased expression of TAGLN2 protein (PMID 38598786)
- [Sodium Chloride co-treated with pyrogallol 1,3-dimethyl ether] results in decreased expression of TAGLN2 protein (PMID 38598786)
- [Sodium Chloride co-treated with Furaldehyde] results in increased expression of and affects the localization of TALDO1 protein (PMID 38598786)
- [Sodium Chloride co-treated with pyrogallol 1,3-dimethyl ether] results in decreased expression of TALDO1 protein (PMID 38598786)
- [Sodium Chloride co-treated with Furaldehyde] results in increased expression of and affects the localization of TARS1 protein (PMID 38598786)
- [Sodium Chloride co-treated with pyrogallol 1,3-dimethyl ether] results in decreased expression of and affects the localization of TARS1 protein (PMID 38598786)
- [Sodium Chloride co-treated with Furaldehyde] results in decreased expression of and affects the localization of TAX1BP3 protein (PMID 38598786)
- [Sodium Chloride co-treated with Furaldehyde] results in increased expression of TAX1BP3 protein (PMID 38598786)
- [Sodium Chloride co-treated with pyrogallol 1,3-dimethyl ether] results in decreased expression of TAX1BP3 protein (PMID 38598786)
- [Sodium Chloride co-treated with pyrogallol 1,3-dimethyl ether] results in increased expression of and affects the localization of TAX1BP3 protein (PMID 38598786)
- [Sodium Chloride co-treated with Furaldehyde] results in decreased expression of and affects the localization of TBCB protein (PMID 38598786)
- [Sodium Chloride co-treated with Furaldehyde] results in increased expression of and affects the localization of TCP1 protein (PMID 38598786)
- [Sodium Chloride co-treated with pyrogallol 1,3-dimethyl ether] results in decreased expression of and affects the localization of TCP1 protein (PMID 38598786)
- [Sodium Chloride co-treated with Furaldehyde] results in decreased expression of TES protein (PMID 38598786)
- [Sodium Chloride co-treated with Furaldehyde] results in decreased expression of and affects the localization of TFG protein (PMID 38598786)
- [Sodium Chloride co-treated with Furaldehyde] results in increased expression of TFG protein (PMID 38598786)
- [Sodium Chloride co-treated with pyrogallol 1,3-dimethyl ether] results in decreased expression of TFG protein (PMID 38598786)
- [Sodium Chloride co-treated with pyrogallol 1,3-dimethyl ether] results in increased expression of and affects the localization of TFG protein (PMID 38598786)
- [Sodium Chloride co-treated with Furaldehyde] results in decreased expression of and affects the localization of TGM1 protein (PMID 38598786)
- [Sodium Chloride co-treated with Furaldehyde] results in decreased expression of TGM1 protein (PMID 38598786)
- [Sodium Chloride co-treated with pyrogallol 1,3-dimethyl ether] results in increased expression of and affects the localization of TGM1 protein (PMID 38598786)
- [Sodium Chloride co-treated with Furaldehyde] results in decreased expression of and affects the localization of THRAP3 protein (PMID 38598786)
- [Sodium Chloride co-treated with Furaldehyde] results in increased expression of THRAP3 protein (PMID 38598786)
- [Sodium Chloride co-treated with pyrogallol 1,3-dimethyl ether] results in decreased expression of THRAP3 protein (PMID 38598786)
- [Sodium Chloride co-treated with pyrogallol 1,3-dimethyl ether] results in increased expression of and affects the localization of THRAP3 protein (PMID 38598786)
- [Sodium Chloride co-treated with Furaldehyde] results in decreased expression of and affects the localization of TIAL1 protein (PMID 38598786)
- [Sodium Chloride co-treated with pyrogallol 1,3-dimethyl ether] results in increased expression of and affects the localization of TIAL1 protein (PMID 38598786)
- puerarin inhibits the reaction [Sodium Chloride results in decreased expression of TJP1 protein] (PMID 37865300)
- [Sodium Chloride co-treated with pyrogallol 1,3-dimethyl ether] results in decreased expression of TJP2 protein (PMID 38598786)
- [Sodium Chloride co-treated with Furaldehyde] results in increased expression of and affects the localization of TKT protein (PMID 38598786)
- [Sodium Chloride co-treated with Furaldehyde] results in increased expression of TKT protein (PMID 38598786)
- [Sodium Chloride co-treated with pyrogallol 1,3-dimethyl ether] results in decreased expression of and affects the localization of TKT protein (PMID 38598786)
- [Sodium Chloride co-treated with pyrogallol 1,3-dimethyl ether] results in decreased expression of TKT protein (PMID 38598786)
- [Sodium Chloride co-treated with Furaldehyde] results in decreased expression of and affects the localization of TLN1 protein (PMID 38598786)
- [Sodium Chloride co-treated with pyrogallol 1,3-dimethyl ether] results in decreased expression of TLN1 protein (PMID 38598786)
- [Sodium Chloride co-treated with pyrogallol 1,3-dimethyl ether] results in increased expression of and affects the localization of TLN1 protein (PMID 38598786)
- [Sodium Chloride co-treated with Furaldehyde] results in increased expression of and affects the localization of TMED10 protein (PMID 38598786)
- [Sodium Chloride co-treated with Furaldehyde] results in increased expression of and affects the localization of TMED2 protein (PMID 38598786)
- [Sodium Chloride co-treated with Furaldehyde] results in increased expression of TMEM109 protein (PMID 38598786)
- [Sodium Chloride co-treated with Furaldehyde] results in increased expression of and affects the localization of TMEM40 protein (PMID 38598786)
- [Sodium Chloride co-treated with Furaldehyde] results in increased expression of TMOD3 protein (PMID 38598786)
- [Sodium Chloride co-treated with pyrogallol 1,3-dimethyl ether] results in decreased expression of TMOD3 protein (PMID 38598786)
- [Sodium Chloride co-treated with pyrogallol 1,3-dimethyl ether] results in increased expression of and affects the localization of TMOD3 protein (PMID 38598786)
- [Sodium Chloride co-treated with Furaldehyde] results in increased expression of TMPO protein (PMID 38598786)
- [Sodium Chloride co-treated with pyrogallol 1,3-dimethyl ether] results in decreased expression of TMPO protein (PMID 38598786)
- [Sodium Chloride co-treated with Furaldehyde] results in decreased expression of and affects the localization of TMSB4X protein (PMID 38598786)
- [Sodium Chloride co-treated with pyrogallol 1,3-dimethyl ether] results in decreased expression of TMSB4X protein (PMID 38598786)
- [Sodium Chloride co-treated with pyrogallol 1,3-dimethyl ether] results in increased expression of and affects the localization of TMSB4X protein (PMID 38598786)
- puerarin inhibits the reaction [Sodium Chloride results in increased expression of TNF protein] (PMID 37865300)
- [Sodium Chloride co-treated with Furaldehyde] results in decreased expression of and affects the localization of TNKS1BP1 protein (PMID 38598786)
- [Sodium Chloride co-treated with pyrogallol 1,3-dimethyl ether] results in decreased expression of and affects the localization of TNKS1BP1 protein (PMID 38598786)
- [Sodium Chloride co-treated with Furaldehyde] results in decreased expression of and affects the localization of TNS4 protein (PMID 38598786)
- [Sodium Chloride co-treated with pyrogallol 1,3-dimethyl ether] results in increased expression of and affects the localization of TNS4 protein (PMID 38598786)
- [Sodium Chloride co-treated with Furaldehyde] results in decreased expression of and affects the localization of TOLLIP protein (PMID 38598786)
- [Sodium Chloride co-treated with Furaldehyde] results in increased expression of TOLLIP protein (PMID 38598786)
- [Sodium Chloride co-treated with pyrogallol 1,3-dimethyl ether] results in increased expression of and affects the localization of TOLLIP protein (PMID 38598786)
- [Sodium Chloride co-treated with Furaldehyde] results in decreased expression of and affects the localization of TOM1 protein (PMID 38598786)
- [Sodium Chloride co-treated with Furaldehyde] results in increased expression of TOM1 protein (PMID 38598786)
- [Sodium Chloride co-treated with Furaldehyde] results in decreased expression of and affects the localization of TOM1L2 protein (PMID 38598786)
- [Sodium Chloride co-treated with Furaldehyde] results in increased expression of TOMM40 protein (PMID 38598786)
- [Sodium Chloride co-treated with Furaldehyde] results in decreased expression of TOMM70 protein (PMID 38598786)
- [Sodium Chloride co-treated with Furaldehyde] results in increased expression of and affects the localization of TOP1 protein (PMID 38598786)
- [Sodium Chloride co-treated with pyrogallol 1,3-dimethyl ether] results in decreased expression of and affects the localization of TOP1 protein (PMID 38598786)
- [Sodium Chloride co-treated with Furaldehyde] results in increased expression of and affects the localization of TP53I3 protein (PMID 38598786)
- [Sodium Chloride co-treated with Furaldehyde] results in increased expression of TP53I3 protein (PMID 38598786)
- [Sodium Chloride co-treated with pyrogallol 1,3-dimethyl ether] results in decreased expression of TP53I3 protein (PMID 38598786)
- [Sodium Chloride co-treated with Furaldehyde] results in decreased expression of and affects the localization of TPD52L2 protein (PMID 38598786)
- [Sodium Chloride co-treated with pyrogallol 1,3-dimethyl ether] results in increased expression of and affects the localization of TPD52L2 protein (PMID 38598786)
- [Sodium Chloride co-treated with Furaldehyde] results in increased expression of and affects the localization of TPI1 protein (PMID 38598786)
- [Sodium Chloride co-treated with pyrogallol 1,3-dimethyl ether] results in decreased expression of and affects the localization of TPI1 protein (PMID 38598786)
- [Sodium Chloride co-treated with pyrogallol 1,3-dimethyl ether] results in decreased expression of TPI1 protein (PMID 38598786)
- [Sodium Chloride co-treated with Furaldehyde] results in decreased expression of and affects the localization of TPM3 protein (PMID 38598786)
- [Sodium Chloride co-treated with Furaldehyde] results in increased expression of TPM3 protein (PMID 38598786)
- [Sodium Chloride co-treated with pyrogallol 1,3-dimethyl ether] results in decreased expression of TPM3 protein (PMID 38598786)
- [Sodium Chloride co-treated with pyrogallol 1,3-dimethyl ether] results in increased expression of and affects the localization of TPM3 protein (PMID 38598786)
- [Sodium Chloride co-treated with Furaldehyde] results in increased expression of and affects the localization of TPP2 protein (PMID 38598786)
- [Sodium Chloride co-treated with pyrogallol 1,3-dimethyl ether] results in decreased expression of TPP2 protein (PMID 38598786)
- [Sodium Chloride co-treated with pyrogallol 1,3-dimethyl ether] results in increased expression of and affects the localization of TPR protein (PMID 38598786)
- [Sodium Chloride co-treated with Furaldehyde] results in increased expression of and affects the localization of TPT1P8 protein (PMID 38598786)
- [Sodium Chloride co-treated with Furaldehyde] results in increased expression of TPT1P8 protein (PMID 38598786)
- [Sodium Chloride co-treated with pyrogallol 1,3-dimethyl ether] results in decreased expression of and affects the localization of TPT1P8 protein (PMID 38598786)
- [Sodium Chloride co-treated with pyrogallol 1,3-dimethyl ether] results in decreased expression of TPT1P8 protein (PMID 38598786)
- [Sodium Chloride co-treated with Furaldehyde] results in decreased expression of and affects the localization of TRA2B protein (PMID 38598786)
- [Sodium Chloride co-treated with pyrogallol 1,3-dimethyl ether] results in increased expression of and affects the localization of TRA2B protein (PMID 38598786)
- [Sodium Chloride co-treated with Furaldehyde] results in increased expression of and affects the localization of TRAP1 protein (PMID 38598786)
- [Sodium Chloride co-treated with Furaldehyde] results in increased expression of and affects the localization of TRIM28 protein (PMID 38598786)
- [Sodium Chloride co-treated with pyrogallol 1,3-dimethyl ether] results in decreased expression of and affects the localization of TRIM28 protein (PMID 38598786)
- [Sodium Chloride co-treated with pyrogallol 1,3-dimethyl ether] results in increased expression of TRIM28 protein (PMID 38598786)
- [Sodium Chloride co-treated with Furaldehyde] results in increased expression of TRIM29 protein (PMID 38598786)
- [Sodium Chloride co-treated with pyrogallol 1,3-dimethyl ether] results in decreased expression of TRIM29 protein (PMID 38598786)
- [Sodium Chloride co-treated with Furaldehyde] results in decreased expression of and affects the localization of TRIP6 protein (PMID 38598786)
- [Sodium Chloride co-treated with pyrogallol 1,3-dimethyl ether] results in increased expression of and affects the localization of TRIP6 protein (PMID 38598786)
- [Sodium Chloride co-treated with Furaldehyde] results in decreased expression of and affects the localization of TRPM4 protein (PMID 38598786)
- [Sodium Chloride co-treated with pyrogallol 1,3-dimethyl ether] results in increased expression of and affects the localization of TRPM4 protein (PMID 38598786)
- [Sodium Chloride co-treated with Furaldehyde] results in decreased expression of and affects the localization of TSC22D2 protein (PMID 38598786)
- [Sodium Chloride co-treated with Furaldehyde] results in decreased expression of TSC22D2 protein (PMID 38598786)
- [Sodium Chloride co-treated with pyrogallol 1,3-dimethyl ether] results in increased expression of and affects the localization of TSC22D2 protein (PMID 38598786)
- [Sodium Chloride co-treated with pyrogallol 1,3-dimethyl ether] results in increased expression of TSC22D2 protein (PMID 38598786)
- [Sodium Chloride co-treated with Furaldehyde] results in decreased expression of and affects the localization of TSG101 protein (PMID 38598786)
- [Sodium Chloride co-treated with pyrogallol 1,3-dimethyl ether] results in increased expression of and affects the localization of TSG101 protein (PMID 38598786)
- [Sodium Chloride co-treated with Furaldehyde] results in decreased expression of TTLL12 protein (PMID 38598786)
- [Sodium Chloride co-treated with pyrogallol 1,3-dimethyl ether] results in decreased expression of and affects the localization of TTLL12 protein (PMID 38598786)
- [Sodium Chloride co-treated with pyrogallol 1,3-dimethyl ether] results in increased expression of TTLL12 protein (PMID 38598786)
- [Sodium Chloride co-treated with Furaldehyde] results in decreased expression of TUBA4A protein (PMID 38598786)
- [Sodium Chloride co-treated with Furaldehyde] results in increased expression of and affects the localization of TUBA4A protein (PMID 38598786)
- [Sodium Chloride co-treated with pyrogallol 1,3-dimethyl ether] results in decreased expression of and affects the localization of TUBA4A protein (PMID 38598786)
- [Sodium Chloride co-treated with Furaldehyde] results in decreased expression of TUBB protein (PMID 38598786)
- [Sodium Chloride co-treated with Furaldehyde] results in increased expression of and affects the localization of TUBB protein (PMID 38598786)
- [Sodium Chloride co-treated with pyrogallol 1,3-dimethyl ether] results in decreased expression of and affects the localization of TUBB protein (PMID 38598786)
- [Sodium Chloride co-treated with pyrogallol 1,3-dimethyl ether] results in increased expression of TUBB protein (PMID 38598786)
- [Sodium Chloride co-treated with Furaldehyde] results in decreased expression of TUFM protein (PMID 38598786)
- [Sodium Chloride co-treated with Furaldehyde] results in increased expression of and affects the localization of TUFM protein (PMID 38598786)
- [Sodium Chloride co-treated with pyrogallol 1,3-dimethyl ether] results in decreased expression of and affects the localization of TUFM protein (PMID 38598786)
- [Sodium Chloride co-treated with pyrogallol 1,3-dimethyl ether] results in increased expression of TUFM protein (PMID 38598786)
- [Sodium Chloride co-treated with pyrogallol 1,3-dimethyl ether] results in decreased expression of TWF1 protein (PMID 38598786)
- [Sodium Chloride co-treated with pyrogallol 1,3-dimethyl ether] results in increased expression of and affects the localization of TWF1 protein (PMID 38598786)
- [Sodium Chloride co-treated with Furaldehyde] results in increased expression of and affects the localization of TXN protein (PMID 38598786)
- [Sodium Chloride co-treated with pyrogallol 1,3-dimethyl ether] results in decreased expression of and affects the localization of TXN protein (PMID 38598786)
- [Sodium Chloride co-treated with Furaldehyde] results in increased expression of TXNDC17 protein (PMID 38598786)
